Curated chemical-gene interactions, Comparative Toxicogenomics Database
Organism: Mus musculus

The compound results in decreased expression of mRNA:
- Pparg, Tfap2a, Ucp1 (PMID 17926646)
- Adipoq (PMID 15865214)

The compound results in increased expression of mRNA:
- Fasn, Lpl (PMID 11741158)
- Nrf1 (PMID 17926646)

The compound results in decreased expression of protein:
- Adipoq (PMID 15865214)

The compound results in decreased activity of protein:
- Lpl (PMID 11786383)

Interactions in context:
- the compound inhibits the reaction [Celecoxib results in increased activity of ACHE protein] (PMID 18343489)
- the compound inhibits the reaction [Streptozocin results in increased activity of ACHE protein] (PMID 18343489)
- [Zidovudine co-treated with Lamivudine co-treated with the compound] results in increased expression of AEBP1 mRNA (PMID 16931933)
- [Zidovudine co-treated with Lamivudine co-treated with the compound] results in increased expression of ALOX5AP mRNA (PMID 16931933)
- AGN 193109 inhibits the reaction [the compound promotes the reaction [Tretinoin results in increased expression of ALPL protein]] (PMID 10704935)
- the compound promotes the reaction [Tretinoin results in increased expression of ALPL protein] (PMID 10704935)
- [Zidovudine co-treated with Lamivudine co-treated with the compound] results in increased expression of ARPP21 mRNA (PMID 16931933)
- [Zidovudine co-treated with Lamivudine co-treated with the compound] results in increased expression of ASIC2 mRNA (PMID 16931933)
- [Zidovudine co-treated with Lamivudine co-treated with the compound] results in decreased expression of ATP2A2 mRNA (PMID 11706060)
- [Zidovudine co-treated with Lamivudine co-treated with the compound] results in increased expression of C1R mRNA (PMID 16931933)
- [Zidovudine co-treated with Lamivudine co-treated with the compound] results in increased expression of C3AR1 mRNA (PMID 16931933)
- [Zidovudine co-treated with Lamivudine co-treated with the compound] results in decreased expression of CD36 mRNA (PMID 16931933)
- [Zidovudine co-treated with Lamivudine co-treated with the compound] results in decreased expression of CIDEC mRNA (PMID 16931933)
- [Zidovudine co-treated with Lamivudine co-treated with the compound] results in decreased expression of CLCN3 mRNA (PMID 16931933)
- [Zidovudine co-treated with Lamivudine co-treated with the compound] results in increased expression of D0KIST5 mRNA (PMID 16931933)
- [Zidovudine co-treated with Lamivudine co-treated with the compound] results in increased expression of DCN mRNA (PMID 16931933)
- [Zidovudine co-treated with Lamivudine co-treated with the compound] results in increased expression of DUSP3 mRNA (PMID 16931933)
- [Zidovudine co-treated with Lamivudine co-treated with the compound] results in decreased expression of ELOVL3 mRNA (PMID 16931933)
- [Zidovudine co-treated with Lamivudine co-treated with the compound] results in decreased expression of ESR2 mRNA (PMID 16931933)
- [Zidovudine co-treated with Lamivudine co-treated with the compound] results in increased expression of ETV6 mRNA (PMID 16931933)
- [Zidovudine co-treated with Lamivudine co-treated with the compound] results in increased expression of FADS2 mRNA (PMID 16931933)
- [Zidovudine co-treated with Lamivudine co-treated with the compound] results in decreased expression of FAIM mRNA (PMID 16931933)
- [Stavudine co-treated with Lamivudine co-treated with the compound] results in increased expression of FASN mRNA (PMID 11741158)
- [Zidovudine co-treated with Lamivudine co-treated with the compound] results in increased expression of FASN mRNA (PMID 11741158)
- [Zidovudine co-treated with Lamivudine co-treated with the compound] results in decreased expression of G0S2 mRNA (PMID 16931933)
- [Zidovudine co-treated with Lamivudine co-treated with the compound] results in decreased expression of GANC mRNA (PMID 16931933)
- [Zidovudine co-treated with Lamivudine co-treated with the compound] results in increased expression of GUCY1B1 mRNA (PMID 16931933)
- [Zidovudine co-treated with Lamivudine co-treated with the compound] results in decreased expression of H4C9 mRNA (PMID 16931933)
- [Zidovudine co-treated with Lamivudine co-treated with the compound] results in decreased expression of HADH mRNA (PMID 16931933)
- [Zidovudine co-treated with Lamivudine co-treated with the compound] results in increased expression of HCN1 mRNA (PMID 16931933)
- [Zidovudine co-treated with Lamivudine co-treated with the compound] results in increased expression of IKZF4 mRNA (PMID 16931933)
- [Zidovudine co-treated with Lamivudine co-treated with the compound] results in increased expression of KLHL28 mRNA (PMID 16931933)
- [Zidovudine co-treated with Lamivudine co-treated with the compound] results in increased expression of LAMC2 mRNA (PMID 16931933)
- [Zidovudine co-treated with Lamivudine co-treated with the compound] results in decreased expression of LEP mRNA (PMID 16931933)
- [Stavudine co-treated with Lamivudine co-treated with the compound] affects the expression of LPL mRNA (PMID 11741158)
- [Zidovudine co-treated with Lamivudine co-treated with the compound] results in decreased expression of LPL mRNA (PMID 11741158)
- [Zidovudine co-treated with Lamivudine co-treated with the compound] results in increased expression of LY6F mRNA (PMID 16931933)
- [Zidovudine co-treated with Lamivudine co-treated with the compound] results in increased expression of LY6I mRNA (PMID 16931933)
- [Zidovudine co-treated with Lamivudine co-treated with the compound] results in decreased expression of MCP mRNA (PMID 16931933)
- [Stavudine co-treated with Lamivudine co-treated with the compound] results in increased expression of ME1 mRNA (PMID 11741158)
- [Zidovudine co-treated with Lamivudine co-treated with the compound] results in increased expression of ME1 mRNA (PMID 11741158)
- [Zidovudine co-treated with Lamivudine co-treated with the compound] results in increased expression of MGAT4C mRNA (PMID 16931933)
- [Zidovudine co-treated with Lamivudine co-treated with the compound] results in decreased expression of MRAP mRNA (PMID 16931933)
- [Zidovudine co-treated with Lamivudine co-treated with the compound] results in increased expression of MYOD1 mRNA (PMID 16931933)
- [Zidovudine co-treated with Lamivudine co-treated with the compound] results in increased expression of NAP1L5 mRNA (PMID 16931933)
- [Zidovudine co-treated with Lamivudine co-treated with the compound] results in decreased expression of NOCT mRNA (PMID 16931933)
- [Zidovudine co-treated with Lamivudine co-treated with the compound] results in increased expression of NPPA mRNA (PMID 11706060)
- [Zidovudine co-treated with Lamivudine co-treated with the compound] results in increased expression of NUP210 mRNA (PMID 16931933)
- [Zidovudine co-treated with Lamivudine co-treated with the compound] results in increased expression of OAZ3 mRNA (PMID 16931933)
- [Zidovudine co-treated with Lamivudine co-treated with the compound] results in increased expression of OR8G37 mRNA (PMID 16931933)
- [Zidovudine co-treated with Lamivudine co-treated with the compound] results in increased expression of PCDH15 mRNA (PMID 16931933)
- [Zidovudine co-treated with Lamivudine co-treated with the compound] results in decreased expression of PFKFB3 mRNA (PMID 16931933)
- [Zidovudine co-treated with Lamivudine co-treated with the compound] results in decreased expression of PHF6 mRNA (PMID 16931933)
- [Zidovudine co-treated with Lamivudine co-treated with the compound] results in increased expression of PIDD1 mRNA (PMID 16931933)
- [Zidovudine co-treated with Lamivudine co-treated with the compound] results in increased expression of PIWIL2 mRNA (PMID 16931933)
- [Zidovudine co-treated with Lamivudine co-treated with the compound] results in decreased expression of POU5F1 mRNA (PMID 16931933)
- [Zidovudine co-treated with Lamivudine co-treated with the compound] results in increased expression of PPN mRNA (PMID 16931933)
- [Zidovudine co-treated with Lamivudine co-treated with the compound] results in increased expression of PRDM1 mRNA (PMID 16931933)
- [Zidovudine co-treated with Lamivudine co-treated with the compound] results in increased expression of PRL2C2 mRNA (PMID 16931933)
- [Zidovudine co-treated with Lamivudine co-treated with the compound] results in increased expression of PRL2C3 mRNA (PMID 16931933)
- [Zidovudine co-treated with Lamivudine co-treated with the compound] results in increased expression of PRL2C4 mRNA (PMID 16931933)
- [Zidovudine co-treated with Lamivudine co-treated with the compound] results in decreased expression of REEP6 mRNA (PMID 16931933)
- [Zidovudine co-treated with Lamivudine co-treated with the compound] results in increased expression of RNF151 mRNA (PMID 16931933)
- [Zidovudine co-treated with Lamivudine co-treated with the compound] results in decreased expression of RPAIN mRNA (PMID 16931933)
- [Zidovudine co-treated with Lamivudine co-treated with the compound] results in decreased expression of S100A8 mRNA (PMID 16931933)
- [Zidovudine co-treated with Lamivudine co-treated with the compound] results in increased expression of SERPINA1A mRNA (PMID 16931933)
- [Zidovudine co-treated with Lamivudine co-treated with the compound] results in increased expression of SPINK5 mRNA (PMID 16931933)
- [Zidovudine co-treated with Lamivudine co-treated with the compound] results in increased expression of SVAL2 mRNA (PMID 16931933)
- [Zidovudine co-treated with Lamivudine co-treated with the compound] results in increased expression of TIMP2 mRNA (PMID 16931933)
- [Zidovudine co-treated with Lamivudine co-treated with the compound] results in increased expression of TRIM42 mRNA (PMID 16931933)
- [Zidovudine co-treated with Lamivudine co-treated with the compound] results in increased expression of WNT10A mRNA (PMID 16931933)

Effects on cell and tissue processes:
- the compound results in decreased apoptotic process, in Mesangial Cells (PMID 14871405)
- AGN 193109 inhibits the reaction [the compound promotes the reaction [Tretinoin inhibits the reaction [[INS protein co-treated with Rosiglitazone] results in increased positive regulation of sequestering of triglyceride]]], in Embryo, Mammalian, Fibroblasts, Cell Line, Tumor (PMID 10704935)
- the compound promotes the reaction [Tretinoin inhibits the reaction [[INS protein co-treated with Rosiglitazone] results in increased positive regulation of sequestering of triglyceride]], in Embryo, Mammalian, Fibroblasts, Cell Line, Tumor (PMID 10704935)

Compound: Indinavir (MeSH D019469)
